MNXR120403: reaction in the MetaNetX namespace

Reaction: iso-arabidopaldehyde + H2O2 = 2-hydroxy-3-[(1E)-3-oxoprop-1-en-1-yl]-2H-pyran-6-carboxylate + O2
Mass and charge balanced.
Compounds:
- iso-arabidopaldehyde (MNXM163829; metacycM:CPD-18133), C9H5O5, charge -1, SMILES O=C/C=C/C1=CC=C(C(=O)[O-])OC1=O
- H2O2 (MNXM732620; chebi:16240), H2O2, charge 0, SMILES [H]OO[H]
- 2-hydroxy-3-[(1E)-3-oxoprop-1-en-1-yl]-2H-pyran-6-carboxylate (MNXM164131; metacycM:CPD-18132), C9H7O5, charge -1, SMILES O=C/C=C/C1=CC=C(C(=O)[O-])OC1O
- O2 (MNXM735438; chebi:15379), O2, charge 0, SMILES O=O
EC numbers: 1.1.3

The same reaction in each source database:
- MetaCyc RXN-16815: 2-hydroxy-3-[(1E)-3-oxoprop-1-en-1-yl]-2H-pyran-6-carboxylate + dioxygen => iso-arabidopaldehyde + hydrogen peroxide
- ModelSEED rxn45986: O2 + 2-hydroxy-3-[(1E)-3-oxoprop-1-en-1-yl]-2H-pyran-6-carboxylate = H2O2 + iso-arabidopaldehyde
